Acetyl-CoA biosynthesis in Sodalis glossinidius (strain morsitans)

Class: Metabolic intermediate biosynthesis

Sub-pathway: acetyl-CoA from acetate
Step 1 of 2: Acetate kinase, gene ackA (SG1606), UniProt Q2NSJ4, EC 2.7.2.1
  acetate + ATP = acetyl phosphate + ADP [RHEA:11352]
  Cofactors: Mg(2+), Mn(2+)
  Location: Cytoplasm
  Function: Catalyzes the formation of acetyl phosphate from acetate and ATP. Can also catalyze the reverse reaction.
  Evidence for the pathway: by sequence model
